Ortholog: fetal and adult testis-expressed transcript protein
KEGG ortholog K28235
Symbol: FATE1

## Genes in model organisms
  Homo sapiens (human): FATE1
